MNXR183978: reaction in the MetaNetX namespace

Reaction: a reduced two electron carrier (MNXM36) + chlorophyll c2 (MNXM46470) = Divinylprotochlorophyllide (MNXM741308) + Acceptor (MNXM8975)
Not balanced or not checked.
Compounds:
- a reduced two electron carrier (MNXM36; metacycM:Donor-H2), H4*, charge 0, SMILES [H][*]([H])([H])[H]
- chlorophyll c2 (MNXM46470; chebi:38203), C35H28MgN4O5, charge 0, SMILES C=CC1=C(C)/C2=C/C3=C(C=C)C(C)=C4/C=C5\N=C(C(/C=C/C(=O)O)=C5C)C5=C6C(=C(C)/C(=C/C1=N2)N6[Mg]N43)C(=O)C5C(=O)OC
- Divinylprotochlorophyllide (MNXM741308; seedM:cpd08631), C35H29MgN4O5, charge -1, SMILES C=CC1=C(C)C2=N/C1=C\C1=C(C)C3=C4/C(=C5\N=C(/C=C6/C(C)=C(C=C)/C(=C/2)N6[Mg]N14)C(C)=C5CCC(=O)[O-])[C@@H](C(=O)OC)C3=O
- Acceptor (MNXM8975; keggC:C00028)

The same reaction in each source database:
- ModelSEED rxn41322: Divinylprotochlorophyllide + Acceptor = chlorophyll c2 + Donor-H2
